Hsd17b2, hydroxysteroid (17-beta) dehydrogenase 2 (Rattus norvegicus)
============================================================

Lipid-related gene in the LIPID MAPS Proteome Database (LMP012748). Gene ID 79243. UniProt Q62730.

Alternate names: estradiol 17-beta-dehydrogenase 2; 17-beta-HSD 2; testosterone 17-beta-dehydrogenase; 17-beta-hydroxysteroid dehydrogenase 2; 17-beta hydroxysteroid dehydrogenase type 2; 17-beta-hydroxysteroid dehydrogenase type 2;
Map Location: 19q12
EC Number: 1.1.1.62
Summary: 17-beta hydroxysteroid enzyme that regulates the biological activity of sex hormones, including estrogen and androgens [RGD, Feb 2006]
Catalytic Activity: 17-beta-estradiol + NAD(P)(+) = estrone + NAD(P)H.
Catalytic Activity: Testosterone + NAD(+) = androstenedione + NADH.
Function: Capable of catalyzing the interconversion of testosterone and androstenedione, as well as estradiol and estrone. Favors the oxidation of estradiol and testosterone. Also has 20-alpha-HSD activity. Uses NADH while EDH17B3 uses NADPH (By similarity)
Similarity: Belongs to the short-chain dehydrogenases/reductases (SDR) family
Subcellular Location: Membrane ; Single-pass type II membrane protein .
Tissue Specificity: Highest expression in placenta.
KEGG pathways: Metabolic pathways; Ovarian steroidogenesis; Steroid hormone biosynthesis
GO function: estradiol 17-beta-dehydrogenase activity (IDA); testosterone dehydrogenase (NAD+) activity (IDA)
GO process: androgen biosynthetic process (IDA); bone development (IEP); cellular response to metal ion (IEP); estrogen biosynthetic process (IDA)
GO component: integral component of membrane (IEA); intracellular membrane-bounded organelle (IDA)
Domains: Glucose/ribitol dehydrogenase; NAD(P)-binding domain; Short-chain dehydrogenase/reductase SDR; Short-chain dehydrogenase/reductase, conserved site